PTPRN
Organism: Homo sapiens
Identifier: Q16849
Protein name: Receptor-type tyrosine-protein phosphatase-like N

Regulation collected from pathway and interaction resources:
ESR1 (Estrogen receptor) regulates transcription of PTPRN [HTRIdb; PMID 18414489]
Binding partners, no direction known: MADD [HPRD, Lit-BM-17, SPIKE; PMID 16273344]; NOS1 [HPRD, SPIKE; PMID 11043403, 16713569]; PLP1 [HINT, HuRI, IntAct; PMID 25910212, 26871637, 32296183]; PPIA [HPRD, Lit-BM-17, SPIKE; PMID 16273344, 17145710]; PTPRS [HPRD, Lit-BM-17, SPIKE; PMID 16273344, 17145710]; PTPRT [HPRD, Lit-BM-17, SPIKE; PMID 16273344, 17145710]; SNTB2 [HINT, HPRD, Lit-BM-17, SPIKE; PMID 11043403, 11483505, 16713569]; SNX19 [HPRD, Lit-BM-17, SPIKE; PMID 16273344, 17145710]; SPTBN2 [CA1, Cui2007, Wang; PMID 11086001]; SPTBN4 [HPRD, Lit-BM-17, SPIKE; PMID 11086001, 16713569]; UBQLN4 [HPRD, SPIKE; PMID 16713569]

Intercellular roles and location: cell surface, extracellular, intracellular, plasma membrane, plasma membrane transmembrane, receptor, transmembrane, transmembrane predicted